# Acvr1b+Acvr2a+Cfc1
Organism: Mus musculus

Ligands in cell-cell communication lists:
1. Gdf1 (Embryonic growth/differentiation factor 1): listed by CellChatDB v2, LIANA mouse consensus; NODAL signalling; secreted signaling; KEGG: mmu04350; PMID 17287255
2. Gdf3 (Growth/differentiation factor 3): listed by CellChatDB v2, LIANA mouse consensus; NODAL signalling; secreted signaling; KEGG: mmu04350; PMID 17287255
3. Nodal (Nodal): listed by CellChatDB v2, LIANA mouse consensus; NODAL signalling; secreted signaling; KEGG: mmu04350; PMID 17287255